CASP10
Organism: Homo sapiens
Identifier: Q92851
Protein name: Caspase-10

Regulation collected from pathway and interaction resources:
1. CASP8 (Caspase-8) inhibits CASP10 [CancerCellMap, Cui2007, HINT, HPRD, InnateDB, IntAct, Lit-BM-17, NetPath, SPIKE, Wang; PMID 12887920, 11717445, 11832478, 17159907, 8962078, 12198154, 170210, 3031469, 22421964, 15280356, 15659383, 21737330, 22864571, 17145710]
2. FADD (FAS-associated death domain protein) activates CASP10 [BioGRID, Cui2007, DOMINO, HINT, HPRD, InnateDB, IntAct, KEGG, KEGG-MEDICUS, Lit-BM-17, NetPath, SIGNOR, SPIKE, Wang; PMID 11717445, 9045686, 15069192, 16585540, 20829884, 9228018, 15659383, 12887920, 17145710]
3. CFLAR (CASP8 and FADD-like apoptosis regulator) inhibits CASP10 [HINT, HPRD, IntAct, KEGG, Lit-BM-17, NetPath, SPIKE, Wang; PMID 12887920, 23541952, 9228018, 9289491, 9208847, 25241761, 21737330, 17145710]
4. CASP3 (Caspase-3) activates CASP10 [HINT, HPRD, InnateDB, SPIKE; PMID 8755496, 8962078, 9922454]
5. FCMR (Immunoglobulin mu Fc receptor) inhibits CASP10 [SPIKE; PMID 11865194, 12215447, 9586636]
6. RIPK1 (Receptor-interacting serine/threonine-protein kinase 1) activates CASP10 [HINT, InnateDB, NetPath, Wang; PMID 11002417, 12884866, 12887920]
7. GZMB (Granzyme B) activates CASP10 [HINT, InnateDB, Wang; PMID 15569669, 8755496]
8. PTPN13 (Tyrosine-protein phosphatase non-receptor type 13) inhibits CASP10 [SPIKE; PMID 11048730, 11864613]
9. ATM (Serine-protein kinase ATM) acts on CASP10 [SPIKE; PMID 17525332]
10. TNFSF10 (Tumor necrosis factor ligand superfamily member 10) activates CASP10 [SPIKE, Wang; PMID 17145710]
11. TP53 (Cellular tumor antigen p53) activates CASP10 [SPIKE, Wang; PMID 14688482]
12. Signalling regulators without a cited paper, each activates CASP10: CFLAR+RIPK1 [SPIKE]; EGFR, TNFRSF10A, TNFRSF10B [Cui2007, Wang]
13. Signalling regulators without a cited paper, each inhibits CASP10: RIPK2, TNFRSF10D [Wang]
14. FOXP3 (Forkhead box protein P3) regulates transcription of CASP10 [HTRIdb; PMID 20554955]
15. TP53 (Cellular tumor antigen p53) induces transcription of CASP10 [DoRothEA-A, DoRothEA-reviews, ExTRI, HTRI, HTRIdb, DoRothEA confidence A; PMID 14688482]
16. hsa-miR-186 targets the mRNA of CASP10 [miRDeathDB, ncRDeathDB; PMID 20878113]
17. hsa-miR-186-3p targets the mRNA of CASP10 [miRDeathDB, ncRDeathDB; PMID 20878113]
18. Binding partners, no direction known: CASP10 [HINT, HPRD, InnateDB, Lit-BM-17, NetPath; PMID 11717445, 8755496, 8962078, 9045686, 12887920]; DEDD2 [HPRD, InnateDB; PMID 12527898]; FAS [SPIKE, Wang; PMID 17145710]; FASLG [SPIKE, Wang; PMID 16498403, 17145710]; RIOK3 [HINT, InnateDB, IntAct, Lit-BM-17; PMID 19557502, 21988832]; TRADD [NetPath, Wang; PMID 12887920]; TRAF1 [HPRD, InnateDB, NetPath; PMID 11098060, 12887920]; TRAF2 [NetPath, Wang; PMID 12887920]; XIAP [HINT, InnateDB; PMID 25910212, 25416956]

Intercellular roles and location: intracellular, receptor
NetPath pathways: Tumor necrosis factor (TNF) alpha